Organism: Bifidobacterium longum NCC2705
Source: RegPrecise 3
Regulator type: RNA regulatory element
Size: 2 genes in 1 operons
Method: comparative genomics reconstruction; positions are relative to the first gene's start codon

Regulated operons:
Operon ribU-ecfAAT
  Element: CTGTCAGTTTCAGGG... at -159 (score 88.7)
  ribU (BL0044): Substrate-specific component RibU of riboflavin ECF transporter
  ecfAAT (BL0043): Duplicated ATPase component of energizing module of riboflavin ECF transporter / Transmembrane component of energizing module of riboflavin ECF transporter / Transmembrane component of energizing module of riboflavin ECF transporter

Regulon: FMN regulon
Biological process: Riboflavin biosynthesis
Effector: Flavin mononucleotide
Regulator family: RF00050
Regulog: FMN - Bifidobacteriaceae
